T. brucei development is coordinated with movement through host tissues
Right place, right time: Environmental sensing and signal transduction directs cellular differentiation and motility in Trypanosoma brucei. Breanna Walsh, et al. Mol Microbiol. ;115(5):930-941. PMC8405151, F1

Individual panels show developmental changes and tissue tropisms observed in the T. brucei life cycle, with major components of the underlying signaling pathways shown where these are known. In the mammalian host, entry to the central nervous system may occur through the blood brain barrier or circumventricular organs/choroid plexus, but factors involved are not understood. Dermal and adipose tissues represent physiologically important reservoirs. Differentiation to transmission competent forms in the dermis (red, stumpy) and to adipose tissue forms (yellow) in adipose indicate response to local cues. Factors controlling movement between these sites and the vasculature are unknown. Within the vasculature, differentiation from proliferating slender forms (red, slender) to growth-arrested stumpy forms (red, stumpy) is driven by a quorum sensing system in which oligopeptides (blue dots) accumulate with increasing parasite density and these are perceived by the GPR89 oligopeptide transporter. Differentiation from stumpy forms (red, stumpy) to early procyclic forms (blue) in the tsetse fly midgut is controlled by an autoregulatory phosphatase pathway, with key regulatory proteins localized to a specialized “Stumpy Regulatory Nexus” (STuRN) near the base of the flagellum. In the midgut, early procyclic forms differentiate into late procyclic forms (green). Within the proventriculus, procyclic forms depend on cAMP signaling pathways in the flagellum to penetrate the peritrophic matrix and enter the ectoperitrophic space. Parasites ultimately travel to the salivary glands, where proliferating epimastigotes (purple) attach via their flagellum to the gland epithelium and differentiate into growth-arrested metacyclic trypomastigotes (pink) that are readied for the bloodstream of the mammalian host. Some steps of the life cycle are not shown (e.g. differentiation to mesocyclics and long and short epimastigotes in the proventriculus and differentiation of metacyclic trypomastigotes into slender forms in the bloodstream).

Text mining of the figure suggests these Drosophila melanogaster genes: dj, pad, Rbp6, sif, tor, mTor, vsg
